Organism: Lactococcus lactis subsp. cremoris (Streptococcus cremoris)

Sub-pathway: 5-amino-1-(5-phospho-D-ribosyl)imidazole from N(2)-formyl-N(1)-(5-phospho-D-ribosyl)glycinamide
Step 1 of 2: Phosphoribosylformylglycinamidine synthase subunit PurL, gene purL, UniProt Q9ZB06, EC 6.3.5.3
  N(2)-formyl-N(1)-(5-phospho-beta-D-ribosyl)glycinamide + L-glutamine + ATP + H2O = 2-formamido-N(1)-(5-O-phospho-beta-D-ribosyl)acetamidine + L-glutamate + ADP + phosphate + H(+) [RHEA:17129]
  Location: Cytoplasm
  Evidence for the pathway: by sequence model
Step 1 of 2: Phosphoribosylformylglycinamidine synthase subunit PurQ, gene purQ, UniProt Q9ZB07, EC 6.3.5.3, 3.5.1.2
  N(2)-formyl-N(1)-(5-phospho-beta-D-ribosyl)glycinamide + L-glutamine + ATP + H2O = 2-formamido-N(1)-(5-O-phospho-beta-D-ribosyl)acetamidine + L-glutamate + ADP + phosphate + H(+) [RHEA:17129]
  L-glutamine + H2O = L-glutamate + NH4(+) [RHEA:15889]
  Location: Cytoplasm
  Evidence for the pathway: by sequence model

Sub-pathway: 5-amino-1-(5-phospho-D-ribosyl)imidazole-4-carboxamide from 5-amino-1-(5-phospho-D-ribosyl)imidazole-4-carboxylate
Step 1 of 2: Phosphoribosylaminoimidazole-succinocarboxamide synthase, gene purC, UniProt Q9R7D5, EC 6.3.2.6
  5-amino-1-(5-phospho-D-ribosyl)imidazole-4-carboxylate + L-aspartate + ATP = (2S)-2-[5-amino-1-(5-phospho-beta-D-ribosyl)imidazole-4-carboxamido]succinate + ADP + phosphate + 2 H(+) [RHEA:22628]

Pathway: IMP biosynthesis via de novo pathway (purine metabolism) in Lactococcus lactis subsp. cremoris (Streptococcus cremoris).
